S-nitro-N-acetylpenicillamine
Homo sapiens, Comparative Toxicogenomics Database, MeSH C110881

S-nitro-N-acetylpenicillamine results in increased expression of protein:
- COX4I1, HMOX1, NDUFB8, UQCRC1 (PMID 24041027)

S-nitro-N-acetylpenicillamine results in increased expression of mRNA:
- HMOX1, NRF1, PPARGC1A, TFAM (PMID 24041027)

S-nitro-N-acetylpenicillamine results in decreased expression of mRNA:
- BIRC5 (PMID 14988404)
- CYP19A1 (PMID 10338361)

S-nitro-N-acetylpenicillamine results in decreased expression of protein:
- BIRC5 (PMID 14988404)

S-nitro-N-acetylpenicillamine results in decreased phosphorylation of protein:
- CDK1 (PMID 14988404)

S-nitro-N-acetylpenicillamine results in decreased activity of protein:
- CYP19A1 (PMID 10338361)

Interactions in context:
- 4-(4-fluorophenyl)-2-(4-hydroxyphenyl)-5-(4-pyridyl)imidazole inhibits the reaction [S-nitro-N-acetylpenicillamine results in decreased expression of BIRC5 protein] (PMID 14988404)
- 1H-(1,2,4)oxadiazolo(4,3-a)quinoxalin-1-one inhibits the reaction [S-nitro-N-acetylpenicillamine results in increased expression of COX4I1 protein] (PMID 24041027)
- HMOX1 mutant form inhibits the reaction [S-nitro-N-acetylpenicillamine results in increased expression of COX4I1 protein] (PMID 24041027)
- tin protoporphyrin IX inhibits the reaction [S-nitro-N-acetylpenicillamine results in increased expression of COX4I1 protein] (PMID 24041027)
- HMOX1 mutant form inhibits the reaction [S-nitro-N-acetylpenicillamine results in increased expression of NDUFB8 protein] (PMID 24041027)
- HMOX1 mutant form inhibits the reaction [S-nitro-N-acetylpenicillamine results in increased expression of NRF1 mRNA] (PMID 24041027)
- HMOX1 mutant form inhibits the reaction [S-nitro-N-acetylpenicillamine results in increased expression of PPARGC1A mRNA] (PMID 24041027)
- HMOX1 mutant form inhibits the reaction [S-nitro-N-acetylpenicillamine results in increased expression of TFAM mRNA] (PMID 24041027)
- HMOX1 mutant form inhibits the reaction [S-nitro-N-acetylpenicillamine results in increased expression of UQCRC1 protein] (PMID 24041027)
- tin protoporphyrin IX inhibits the reaction [S-nitro-N-acetylpenicillamine results in increased expression of NDUFB8 protein] (PMID 24041027)
- 1H-(1,2,4)oxadiazolo(4,3-a)quinoxalin-1-one inhibits the reaction [S-nitro-N-acetylpenicillamine results in increased expression of NRF1 mRNA] (PMID 24041027)
- tin protoporphyrin IX inhibits the reaction [S-nitro-N-acetylpenicillamine results in increased expression of NRF1 mRNA] (PMID 24041027)
- 1H-(1,2,4)oxadiazolo(4,3-a)quinoxalin-1-one inhibits the reaction [S-nitro-N-acetylpenicillamine results in increased expression of PPARGC1A mRNA] (PMID 24041027)
- tin protoporphyrin IX inhibits the reaction [S-nitro-N-acetylpenicillamine results in increased expression of PPARGC1A mRNA] (PMID 24041027)
- 1H-(1,2,4)oxadiazolo(4,3-a)quinoxalin-1-one inhibits the reaction [S-nitro-N-acetylpenicillamine results in increased expression of TFAM mRNA] (PMID 24041027)
- tin protoporphyrin IX inhibits the reaction [S-nitro-N-acetylpenicillamine results in increased expression of TFAM mRNA] (PMID 24041027)
- tin protoporphyrin IX inhibits the reaction [S-nitro-N-acetylpenicillamine results in increased expression of UQCRC1 protein] (PMID 24041027)

Effects on cell and tissue processes:
- S-nitro-N-acetylpenicillamine results in decreased cellular metabolic process, in HeLa Cells (PMID 31066958)
- 1H-(1,2,4)oxadiazolo(4,3-a)quinoxalin-1-one inhibits the reaction [S-nitro-N-acetylpenicillamine results in increased mitochondrion organization], in Hep G2 Cells (PMID 24041027)
- S-nitro-N-acetylpenicillamine results in increased mitochondrion organization, in Hep G2 Cells (PMID 24041027)
